Caption: Diagram summarizing the two proposed GA-signaling pathways in rice. (Model A) Gα works in high sensitive GA receptor system. There may be an alternative GA receptor system for low sensitivity to GA that does not involve Gα. High sensitive α-amylase induction and internode elongation by GA may be mediated mainly through the high sensitive reception system (red), whereas leaf sheath elongation may be through the low sensitive reception system (blue). (Model B) Gα works in a pathway that regulates the GA signaling. α-Amylase induction and internode elongation may be regulated mainly by this pathway to result in high sensitivities to GA (red), whereas leaf sheath elongation may be not regulated by this pathway to result in low sensitivity to GA (blue). The SLR protein works at the downstream site of these two pathways.
Paper: Rice dwarf mutant d1, which is defective in the  α subunit of the heterotrimeric G protein, affects gibberellin  signal transduction. Miyako Ueguchi-Tanaka, et al. Proc Natl Acad Sci U S A. 2000 Oct 10;97(21):11638-11643. PMC17253, F6
Pathway figure: Diagram summarizing the two proposed GA-signaling pathways in rice
